Reaction: tropinone (MNXM1595) + NADPH (MNXM738702) = NADP(+) (MNXM5) + Tropine (MNXM733340)
Mass and charge balanced.
Compounds:
- tropinone (MNXM1595; chebi:57851), C8H14NO, charge 1, SMILES C[NH+]1[C@@H]2CC[C@H]1CC(=O)C2
- NADPH (MNXM738702; chebi:57783), C21H26N7O17P3, charge -4, SMILES NC(=O)C1=CN([C@@H]2O[C@H](COP(=O)([O-])OP(=O)([O-])OC[C@H]3O[C@@H](N4C=NC5=C4N=CN=C5N)[C@H](OP(=O)([O-])[O-])[C@@H]3O)[C@@H](O)[C@H]2O)C=CC1
- NADP(+) (MNXM5; chebi:58349), C21H25N7O17P3, charge -3, SMILES NC(=O)C1=CC=C[N+]([C@@H]2O[C@H](COP(=O)([O-])OP(=O)([O-])OC[C@H]3O[C@@H](N4C=NC5=C4N=CN=C5N)[C@H](OP(=O)([O-])[O-])[C@@H]3O)[C@@H](O)[C@H]2O)=C1
- Tropine (MNXM733340; keggC:C00729), C8H15NO, charge 0, SMILES CN1C2CCC1CC(O)C2

The same reaction in each source database:
- KEGG: Tropine + NADP+ <=> Tropinone + NADPH + H+
- KEGG: Tropinone + NADPH + H+ <=> Pseudotropine + NADP+

Names: pseudotropine:NADP+ 3-oxidoreductase; tropinone reductase I; tropinone reductase II
EC numbers: 1.1.1.206 (tropinone reductase I); 1.1.1.236 (tropinone reductase II)
Source identifiers: KEGG R02832, KEGG R06734
MetaNetX MNXR147871
